Caption: Schematic diagram of cross-feeding between M. metallidurans YC-39 and B. siamensis BT-9-1 on the basis of the results of the in vitro experiments. Under saline–alkali stress, the branched-chain amino acid synthesis (BCAA) pathway and the tricarboxylic acid (TCA) cycle in M. metallidurans YC-39 were inhibited, whereas these pathways were significantly upregulated in B. siamensis BT-9-1. Specifically, M. metallidurans YC-39 utilizes the intermediate product (2S)-isopropylmalate produced by B. siamensis BT-9-1 to synthesize BCAAs, thereby compensating for the reduced BCAA production under stress. Additionally, the energy demands of M. metallidurans YC-39 are satisfied by the use of TCA cycle intermediates released into the environment by B. siamensis BT-9-1, thereby improving its viability in saline–alkali environments. In addition, B. siamensis BT-9-1 can produce certain substances that help regulate osmotic pressure, enabling it to better adapt to saline–alkali stress
Paper: Bacillus populations restore amino acid metabolism in Mesorhizobium under saline–alkali stress to enhance nitrogen fixation efficiency. Jiamin Ai, et al. ISME J. 2026 Jan;20(1). PMC13155107, F6
Pathway figure: Cross-feeding between M
